A human signalling or metabolic network element (an asterisk marks a variant)

## Definition
Glu -- NAGS -> NAG == CPS1

## Steps
1. Glu (L-Glutamate) is converted or moved to NAG (N-Acetyl-L-glutamate) by NAGS.
2. NAG forms a complex with CPS1.

## Metabolites
L-Glutamate (C00025)
N-Acetyl-L-glutamate (C00624)

## Genes
NAGS; N-acetylglutamate synthase (GeneID 162417)
CPS1; carbamoyl-phosphate synthase 1 (GeneID 1373)

This network is Obligate allosteric activation of CPS1 by NAG.
KEGG network element N00599, Homo sapiens
Type: Reference

## Network maps
Urea cycle (nt06010)

## Pathways
Arginine biosynthesis (hsa00220)
